An Interpersonal Physiological Pathway Framework Linking Racism and Well-Being in Black American Families
An Interpersonal Physiological Pathway Framework Linking Racism and Well-Being in Black American Families. Annabelle Armah, et al. Dev Psychobiol. 2025 Sep;67(5). PMC13177818, F1

Interpersonal physiological pathway framework of racism in black families

Automatic matches of the figure's words to Homo sapiens gene names (unchecked): C2
